SNF4Agamma, SNF4/AMP-activated protein kinase gamma subunit (Drosophila melanogaster)

Lipid-related gene in the LIPID MAPS Proteome Database (LMP008987). Gene ID 42515. UniProt Q7JQX9, Q8SXT8, Q9VDD2.

Synonyms: 0050/42; 0127/19; AMPgamma; AMPK&ggr; AMPKgamma; anon-WO0118547.338; anon-WO0118547.575; anon-WO0257455.21; CG17299; CG5806; Dmel\CG17299; EP3015b; FBgn0025803; l(3)S005042; l(3)S012719; loe; loeI; snf4; SNF4; SNF4a; SNF4A; SNF4Ag; SNF4gamma; Snfg; Snfgamma
Map Location: 93C1-93C5
GO function: adenyl nucleotide binding (IEA); kinase activity (IEA)
GO process: autophagy (IMP); behavioral response to starvation (IMP); cellular response to starvation (IMP); cholesterol homeostasis (IMP); lipid metabolic process (IMP); positive regulation of cell cycle (IGI); regulation of response to DNA damage stimulus (IGI); sequestering of triglyceride (IMP)
GO component: cytoplasm (IDA); nucleus (IDA)
Domains: CBS domain